# Dioncophyllinol B
KEGG compound C12341

## Properties
* Formula: C23H25NO4
* Exact mass: 379.1784
* Mol weight: 379.4489

## Cross-references
* PubChem: 582731
* ChEBI: 31506
* NIKKAJI: J1.343.681I
